Text mining of the figure suggests these Homo sapiens genes: BDNF, TNF, IL33, ST2

Caption: Central glial mechanisms sustaining neuropathic pain. Peripheral nerve injury triggers central inflammation within the dorsal horn of the spinal cord. Microglia are the earliest responders, releasing TNF, IL-1β, PGE2, and BDNF that enhance pain signaling and initiate central sensitization. Astrocytes become reactive slightly later (“astrogliosis”) and maintain sensitization for months through persistent cytokine and prostaglandin production. Oligodendrocytes provide a supportive contribution by releasing IL-33, which activates ST2 receptors on neurons and glia to engage PI3K and MAPK (p38/ERK/JNK) and NF-κB signaling, thereby increasing pain pathway sensitivity. Together, these glial interactions create a self-reinforcing inflammatory network that stabilizes central sensitization and chronic pain
Paper: Oxidative Stress, Inflammation, and Cellular Senescence in Neuropathic Pain: Mechanistic Crosstalk. Bojan Stojanovic, et al. Antioxidants (Basel). 2025 Oct;14(10). PMC12561125, F3
Pathway figure: Central glial mechanisms sustaining neuropathic pain
